Isopentenyl diphosphate biosynthesis via DXP pathway in Bartonella henselae (strain ATCC 49882 / DSM 28221 / CCUG 30454 / Houston 1) (Rochalimaea henselae)

Class: Isoprenoid biosynthesis

Sub-pathway: isopentenyl diphosphate from 1-deoxy-D-xylulose 5-phosphate
Step 2 of 6: Bifunctional enzyme IspD/IspF, gene ispDF (BH05820), UniProt Q6G3Z8, EC 2.7.7.60, 4.6.1.12
  2-C-methyl-D-erythritol 4-phosphate + CTP + H(+) = 4-CDP-2-C-methyl-D-erythritol + diphosphate [RHEA:13429]
  4-CDP-2-C-methyl-D-erythritol 2-phosphate = 2-C-methyl-D-erythritol 2,4-cyclic diphosphate + CMP [RHEA:23864]
  Cofactors: a divalent metal cation
  Function: Bifunctional enzyme that catalyzes the formation of 4-diphosphocytidyl-2-C-methyl-D-erythritol from CTP and 2-C-methyl-D-erythritol 4-phosphate (MEP) (IspD), and catalyzes the conversion of 4-diphosphocytidyl-2-C-methyl-D-erythritol 2-phosphate (CDP-ME2P) to 2-C-methyl-D-erythritol 2,4-cyclodiphosphate (ME-CPP) with a corresponding release of cytidine 5-monophosphate (CMP) (IspF).
  Evidence for the pathway: by sequence model
Step 3 of 6: 4-diphosphocytidyl-2-C-methyl-D-erythritol kinase, gene ispE (BH04210), UniProt Q6G4E4, EC 2.7.1.148
  4-CDP-2-C-methyl-D-erythritol + ATP = 4-CDP-2-C-methyl-D-erythritol 2-phosphate + ADP + H(+) [RHEA:18437]
  Function: Catalyzes the phosphorylation of the position 2 hydroxy group of 4-diphosphocytidyl-2C-methyl-D-erythritol.
  Evidence for the pathway: by sequence model
Step 4 of 6: Bifunctional enzyme IspD/IspF, gene ispDF (BH05820), UniProt Q6G3Z8, EC 2.7.7.60, 4.6.1.12
  2-C-methyl-D-erythritol 4-phosphate + CTP + H(+) = 4-CDP-2-C-methyl-D-erythritol + diphosphate [RHEA:13429]
  4-CDP-2-C-methyl-D-erythritol 2-phosphate = 2-C-methyl-D-erythritol 2,4-cyclic diphosphate + CMP [RHEA:23864]
  Cofactors: a divalent metal cation
  Evidence for the pathway: by sequence model
Step 5 of 6: 4-hydroxy-3-methylbut-2-en-1-yl diphosphate synthase (flavodoxin), gene ispG (BH15270), UniProt Q6G1X4, EC 1.17.7.3
  (2E)-4-hydroxy-3-methylbut-2-enyl diphosphate + oxidized [flavodoxin] + H2O + 2 H(+) = 2-C-methyl-D-erythritol 2,4-cyclic diphosphate + reduced [flavodoxin] [RHEA:43604]
  Cofactors: [4Fe-4S] cluster
  Evidence for the pathway: by sequence model
Step 6 of 6: 4-hydroxy-3-methylbut-2-enyl diphosphate reductase, gene ispH (BH04410), UniProt Q6G4C5, EC 1.17.7.4
  isopentenyl diphosphate + 2 oxidized [2Fe-2S]-[ferredoxin] + H2O = (2E)-4-hydroxy-3-methylbut-2-enyl diphosphate + 2 reduced [2Fe-2S]-[ferredoxin] + 2 H(+) [RHEA:24488]
  dimethylallyl diphosphate + 2 oxidized [2Fe-2S]-[ferredoxin] + H2O = (2E)-4-hydroxy-3-methylbut-2-enyl diphosphate + 2 reduced [2Fe-2S]-[ferredoxin] + 2 H(+) [RHEA:24825]
  Cofactors: [4Fe-4S] cluster
  Evidence for the pathway: by sequence model
